RHEA:30999: cucurbitadienol synthase

Enzyme classification: EC 5.4.99.33, cucurbitadienol synthase
Equation: (S)-2,3-epoxysqualene = cucurbitadienol
Left side:
- (S)-2,3-epoxysqualene: CHEBI:15441; formula C30H50O, charge 0; SMILES CC(C)=CCC/C(C)=C/CC/C(C)=C/CC/C=C(\C)CC/C=C(\C)CC[C@@H]1OC1(C)C
Right side:
- cucurbitadienol: CHEBI:62456; formula C30H50O, charge 0; SMILES CC(C)=CCC[C@@H](C)[C@H]1CC[C@@]2(C)[C@@H]3CC=C4[C@@H](CC[C@H](O)C4(C)C)[C@]3(C)CC[C@]12C
Reaction SMILES (left to right): CC(C)=CCC/C(C)=C/CC/C(C)=C/CC/C=C(\C)CC/C=C(\C)CC[C@@H]1OC1(C)C>>[H][C@@]12C/C=C3/C(C)(C)[C@@H](O)CC[C@@]3([H])[C@]1(C)CC[C@@]1(C)[C@@]2(C)CC[C@]1([H])[C@H](C)CCC=C(C)C
Status: approved, chemically balanced.
Gene Ontology function: GO:0034076 cucurbitadienol synthase activity
Cross-references: KEGG R09688
Comment: Published in: "Cucurbitadienol synthase, the first committed enzyme for cucurbitacin biosynthesis, is a distinct enzyme from cycloartenol synthase for phytosterol biosynthesis." Shibuya M., Adachi S., Ebizuka Y. Tetrahedron 60:6995-7003(2003)

Enzymes curated in Swiss-Prot (2 proteins, 2 organisms):
- Cucurbita pepo (Vegetable marrow) (Summer squash): CPQ, Cucurbitadienol synthase (Q6BE24; experimental)
- Siraitia grosvenorii (Monk's fruit) (Momordica grosvenorii): CBQ, Cucurbitadienol synthase (K7NBZ9; physiological direction left-to-right; experimental; PMID:25759326, PMID:27821754, PMID:29192442)

Literature: PMID:25759326, PMID:27821754
